Strong as a Hippo’s Heart: Biomechanical Hippo Signaling During Zebrafish Cardiac Development
Strong as a Hippo’s Heart: Biomechanical Hippo Signaling During Zebrafish Cardiac Development. Dorothee Bornhorst, et al. Front Cell Dev Biol. 2021;9:731101. PMC8375320, F3

Hippo signaling pathways during zebrafish cardiac development. (A) Cell junctional complexes (including Cadherin-5, Pecam-1, and Vegfr3/Flt4), stretch-induced ion channels Piezo1/2, or primary cilia act as mechanosensors within the endocardium (blue). Increased junctional forces within the endocardium are sensed by Cadherin-5, which triggers the nuclear localization of Yap1/Wwtr1 and causes endocardial cell proliferation. A compact wall architecture is organized within the myocardium (red). Tension heterogeneity upon myocardial proliferation induces actomyosin enrichment at their apical sides and causes the nuclear localization of Yap1. This triggers delamination of myocardial cells that seed the trabeculation layer. Neighboring myocardial cells activate Notch signaling, which inhibits actomyosin network contractility. Erbb2-mediated nuclear export of Wwtr1 causes myocardial cell lamination into the trabecular layer. (B) Within the outflow tract (OFT) valve, Piezo1 regulates Yap1 nuclear localization within the endothelial (yellow) and smooth muscle cell layers (green). Within the endothelial layer, Piezo1 modulates expression of the mechanosensitive transcription factor klf2a. (C) During epicardial formation, Ift88 interacts with Yap1 within the cytoplasm and forms a complex with Amolt1 to regulate Yap1 activity. Within the nucleus a Yap1-Tead complex activates expression of bmp4, which restricts the growth of proepicardium (purple) and myocardium (red). (D) Biomechanical forces involve hemodynamics, biomechanical coupling, and tension heterogeneity acting within different tissue layers. These mechanical stimuli activate mechanosensitive Hippo pathway signaling.

Candidate Danio rerio genes, from OCR of the figure and alias matching: yap1, trpv4, wwtr1, bmp4, ift88, cdh5, erbb2, klf2a, kif2a, piezo1
Candidate Homo sapiens genes, from OCR of the figure and alias matching: YAP1, TRPV4, WWTR1, BMP4, IFT88, CDH5, ERBB2, KIF2A, PIEZO1
Candidate Mus musculus genes, from OCR of the figure and alias matching: Yap1, Trpv4, Wwtr1, Bmp4, Ift88, Cdh5, Erbb2, Kif2a, Piezo1
